Pathway figure: Nodal signaling pathway in melanoma
Paper: Embryonic signaling in melanoma: potential for diagnosis and therapy. Luigi Strizzi, et al. Lab Invest. ;91(6):819-824. PMC3444148, F1
Automatic matches of the figure's words to Homo sapiens gene names (unchecked): NODAL, NOTCH4, GSC, SMAD4

Caption: The Nodal signaling pathway in melanoma. (A) Classic Nodal signaling involves binding to a heteromeric complex composed of Cripto-1 and Activin type I (Alk4/7) and Type II (ActRIIB) serine threonine kinase receptors. Nodal activation of the Type I/Type II receptor complex induces phosphorylation and activation of Smad2/3/4. The activated Smad2/3/4 complex translocates to the nucleus where it activates the transcription of target genes, including Nodal itself. (B) Notch signaling involves the cleavage of the Notch intracellular domain (NICD) by activated gamma-secretase (g-SC). NICD is then capable of binding to a multimeric activator complex (AC) and translocate to the nucleus where it regulates the expression of target genes. Recently we have shown that Notch4 can positively regulate Nodal expression in aggressive human melanoma cells. (C) Nodal has been shown to control plasiticity of melanoma cells for example during vasculogenic mimicry where melanoma cells acquire endothelial-like characteristics and organize to form vascular-like networks. Nodal expression in melanoma has also been associated with progression of melanoma from radial growth phase to vertical growth phase to metastatic spread.
